A compound

Properties
* Formula: (C13H19NO2)2
* Exact mass: 442.2832
* Mol weight: 442.59

Classification
* Pesticides > Obsolete pesticides > Insecticides > Carbamate insecticide

Name of this compound: Bufencarb
KEGG compound C18948

Cross-references
* CAS: 8065-36-9
* PubChem: 124489620
